4 reactions in ModelSEED biochemistry, ordered through shared intermediates.

1. S-Adenosyl-L-methionine + Daphnetin <=> S-Adenosyl-homocysteine + H+ + 2H-1-Benzopyran-2-one
  unnamed reaction, rxn41815
2. D-Glucose + Daphnetin => H2O + 7-hydroxy-8-[(2S,3R,4S,5S,6R)-3,4,5-trihydroxy-6-(hydroxymethyl)oxan-2-yl]oxychromen-2-one
  daphnin transglucosylase (8-O-glucosyltransferase activity), rxn42931; dG'0 -13.7 +/- 0.4 kcal/mol (eQuilibrator)
3. UDP-glucose + Daphnetin => UDP + H+ + 4-O- beta -D-glucosyl-daphnetin
  hydroxycinnamte 4-beta-glucosyltransferase, rxn43797; EC 2.4.1.126; dG'0 -18.4 +/- 0.5 kcal/mol (eQuilibrator)
4. UDP-glucose + Daphnetin => UDP + H+ + 3-O-beta-D-glucosyl-daphnetin
  unnamed reaction, rxn48413; dG'0 -18.4 +/- 0.5 kcal/mol (eQuilibrator)

Name of this MetaCyc pathway: daphnetin modification
Classes: Coumarin Biosynthesis; Phenylpropanoid Derivative Biosynthesis; Secondary Metabolite Biosynthesis